Reaction: 15-deoxy-Delta(12,14)-prostaglandin J2 + H2O = prostaglandin J2
Mass and charge balanced.
Compounds:
- 15-deoxy-Delta(12,14)-prostaglandin J2 (MNXM33413; chebi:85236), C20H27O3, charge -1, SMILES CCCCC/C=C/C=C1/C(=O)C=C[C@@H]1C/C=C\CCCC(=O)[O-]
- H2O (WATER; mnx:WATER), H2O, charge 0, SMILES [H]O[H]
- prostaglandin J2 (MNXM7704; chebi:133396), C20H29O4, charge -1, SMILES CCCCC[C@H](O)/C=C/[C@H]1C(=O)C=C[C@@H]1C/C=C\CCCC(=O)[O-]

The same reaction in each source database:
- BiGG: H2O H2O + 15-deoxy-prostaglandin J2 = Prostaglandin J2

Names: RE2080

Source identifiers: BiGG RE2080C
MetaNetX MNXR103607
